# Acoltremon (USAN/INN)
KEGG drug D13125
Also called: Tryptyr (TN)

[Properties]
- Formula: C18H27NO2
- Exact mass: 289.2042
- Mol weight: 289.41

[Efficacy]
- TRP channel agonist

[Diseases]
- Dry eye disease

[Targets]
- TRPM8

[Pathways of the targets]
- Inflammatory mediator regulation of TRP channels (hsa04750)

[Classification]
- USP drug classification > Ophthalmic Agents > Ophthalmic Agents, Other > Acoltremon
- Target-based classification of drugs > Ion channels > Voltage-gated ion channels > Transient receptor potential channels > TRPM8
- New drug approvals in the USA [br08319.html] > New molecular entities and new therapeutic biological products
- New drug approvals in the USA, Europe and Japan [br08328.html] > Approval dates by FDA, EMA and PMDA

[Comment]
- Product: D13125<US>

[Cross-references]
- CAS: 68489-09-8
- PubChem: 513757662
